# cell division activator
KEGG ortholog K15722
Symbol: cedA

[Genes in model organisms]
- Escherichia coli K-12 MG1655: cedA
